Acyl-PO4-FAKB (cpd36589) in ModelSEED biochemistry

Synonyms: an acyl-phosphate-[fatty acid-binding protein]

MetaCyc Acyl-PO4-FAKB

Formed in:
- ATP + Fatty-Acid-FAKB <=> ADP + Acyl-PO4-FAKB (rxn48217)
Consumed in:
- Fatty-Acids + Acyl-PO4-FAKB <=> Acyl-Phosphates + Fatty-Acid-FAKB (rxn43504)